Organism: Homo sapiens
Source: HGNC, mainclass

Members (4):
- CYTH1, CYTH2, CYTH3, CYTH4

Category: Cytohesins